Organism: Bacillus subtilis 168
Source: SubtiWiki functional category

Genes and their functions:
- bceR (BSU_30400): resistance against toxic peptides
   product: two-component response regulator (OmpR family)
   modification: phosphorylated by bceS on an Asp residue
   localization: cytoplasm (according to Swiss-Prot)
- cheY (BSU_16330): modulation of flagellar switch bias
   product: two-component response regulator
   modification: phosphorylated by cheA on an Asp residue; dephosphorylated by cheC [PMID 23226535]
   localization: cytoplasm (according to UniProt)
- citT (BSU_07590): regulation of citrate uptake
   product: two-component response regulator
   reaction: binding to the promoter of the citM-yflN operon and activation of transcription in the presence of citrate [PMID 10972810]
   effectors: phosphorylation likely affects DNA-binding activity
   modification: phosphorylated by citS on an Asp residue
   localization: cytoplasm (according to Swiss-Prot)
- comA (BSU_31680): regulation of genetic competence and quorum sensing
   product: two-component system response regulator
   EC: 4.4.1.19
   effectors: phosphorylation activates DNA binding; DNA-binding activity of ComA is inhibited by rapC [PMID 12950917], rapD [PMID 17227471], rapF [PMID 15968044, 22215984], rapH [PMID 17581123] and rapK [PMID 16816200]
   modification: phosphorylated by comP on an Asp residue
   localization: cytoplasm (according to Swiss-Prot)
- cssR (BSU_33010): control of cellular responses to protein secretion stress
   product: two-component response regulator (OmpR family)
   effectors: phosphorylation likely affects DNA-binding activity
   modification: phosphorylated by cssS on an Asp residue
   localization: cytoplasm (according to Swiss-Prot)
- dctR (BSU_04460): regulation of the dctS-dctR-dctP operon
   product: two-component response regulator
   effectors: phosphorylation likely affects DNA-binding activity
   modification: phosphorylated by dctS on an Asp residue
   localization: cytoplasm (according to Swiss-Prot)
- degU (BSU_35490): regulation of degradative enzymes, genetic competence, and other adaptive responses
   product: two-component response regulator
   reaction: transcription activator and repressor (see DegU regulon); DegU-P represses expression of the fla/che operon (flgB-flgC-fliE-fliF-fliG-fliH-fliI-fliJ-ylxF-fliK-flgD-flgE-fliL-fliM-fliY-cheY-fliO-fliP-fliQ-fliR-flhB-flhA-flhF-flhG-cheB-cheA-cheW-cheC-cheD-sigD-swrB) in the absence of swrAA/2, and switches to an activator of the operon in the presence of swrAA/2 [PMID 24386445]
   effectors: DNA-binding activity of DegU is inhibited by rapG [PMID 12950930]; transcription activation of the fla/che promoter by degU-P is facilitated by interaction with swrA [PMID 38141873]; degU-P is degraded by clpC-clpP [PMID 20070525]
   modification: phosphorylated by degS on Asp-56 [PMID 1901568], this modulates DNA-binding activity; phosphorylation by degS occurs in response to inhibition of flagellar rotation [PMID 28800172, 23888912]
   localization: cytoplasm (according to Swiss-Prot)
- desR (BSU_19200): regulation of cold shock expression of des
   product: two-component response regulator
   reaction: transcription activation of the des operon when phosphorylated by desK
   modification: phosphorylated by desK on an Asp residue
- glnL (BSU_02450): regulation of the glsA-glnT operon
   product: two-component response regulator
   effectors: phosphorylation likely affects DNA-binding activity
   modification: phosphorylated by glnK on an Asp residue
   localization: cytoplasm (according to Swiss-Prot)
- liaR (BSU_33080): regulation of the liaI-liaH-liaG-liaF-liaS-liaR operon
   product: two-component response regulator
   reaction: regulation of the  liaI-liaH-liaG-liaF-liaS-liaR operon in response to bacitracin
   modification: phosphorylation on a Asp residue by liaS
   localization: cytoplasm (according to Swiss-Prot)
- lnrK (BSU_08300): resistance to linearmycin
   product: two-component response regulator
   modification: phosphorylated by lnrJ on an Asp residue
   localization: cytoplasm (according to Swiss-Prot)
- lytT (BSU_28920): control of pyruvate utilization
   product: two-component response regulator
   modification: phosphorylated on Asp by lytS
   localization: cytoplasm (according to UniProt)
- malR (BSU_31530): regulation of malate uptake
   product: two-component response regulator
   effectors: phosphorylation likely affects DNA-binding activity
   modification: phosphorylated by malK on an Asp residue
   localization: cytoplasm (according to Swiss-Prot)
- natR (BSU_02740): regulation of the natA-natB operon
   product: two-component response regulator
   effectors: phosphorylation likely affects DNA-binding activity
   modification: phosphorylated by natK on an Asp residue
   localization: cytoplasm (according to UniProt)
- phoP (BSU_29110): regulation of phosphate metabolism (phoA, phoB, phoD, resABCDE, tagA-tagB, tagDEF, tuaA-H)
   product: two-component response regulator (OmpR family)
   effectors: phosphorylation stimulates DNA-binding activity
   modification: phosphorylation by phoR under conditions of phosphate limitation (stimulates DNA-binding activity)
   localization: cytoplasm (according to UniProt)
- psdR (BSU_34720): resistance against toxic peptides
   product: two-component response regulator (OmpR family)
   effectors: phosphorylation likely affects DNA-binding activity
   modification: phosphorylated by psdS on an Asp residue
   localization: cytoplasm (according to Swiss-Prot)
- resD (BSU_23120): regulation of aerobic and anaerobic respiration
   product: two-component response regulator (OmpR family)
   effectors: phosphorylation likely affects DNA-binding activity
   modification: phosphorylated by resE on an Asp residue
   localization: cytoplasm (according to Swiss-Prot)
- rhgL (BSU_06960): unknown
   product: two-component response regulator
   modification: phosphorylated on a Asp residue by rhgK
   localization: cytoplasm (according to Swiss-Prot)
- spo0A (BSU_24220): initiation of sporulation
   product: phosphorelay response regulator
   reaction: activation of gene expression at the onset of sporulation (Spo0A regulon); coordination between DNA replication and initiation of sporulation by binding to sites close to the oriC (this limits re-initiation of replication) [PMID 23301687]; required for biofilm formation [PMID 11886552]; required for sliding [PMID 26152584]
   effectors: the phosphorylation state affects DNA binding activity; interaction with mecA inhibits the transcriptional activity of spo0AP [PMID 21435029]; transcription activation by spo0A-P is inhibited by interaction with mecA (in complex with clpC) [PMID 29446505]
   modification: receives phosphorylation from spo0B, dephosphorylation by spo0E, direct phosphorylation by kinC upon potassium leakage [PMID 19114652]; phosphorylation is enhanced in a rho mutant [PMID 28723971]
- walR (BSU_40410): control of cell wall metabolism
   product: two-component response regulator (OmpR family)
   effectors: phosphorylation likely affects DNA-binding activity
   modification: phosphorylated by walK on Asp-53; phosphorylated by prkC on Thr-101, this stimulates walR activity [PMID 26102633]
   localization: cytoplasm (according to Swiss-Prot)
   essential: yes
- ybdJ (BSU_02000): unknown
   product: two-component response regulator (OmpR family)
   effectors: phosphorylation likely affects DNA-binding activity
   modification: phosphorylated by ybdK on an Asp residue
   localization: cytoplasm (according to Swiss-Prot)
- ycbL (BSU_02550): unknown
   product: two-component response regulator (OmpR family)
   effectors: activity is controlled by ycbM-dependent phosphorylation (putative)
   modification: phosphorylation by ycbM ( on an aspartate residue, putative)
   localization: cytoplasm (according to Swiss-Prot)
- yclJ (BSU_03750): unknown
   product: two-component response regulator (OmpR family)
   effectors: phosphorylation likely affects DNA-binding activity
   modification: phosphorylated by yclK on an Asp residue
   localization: cytoplasm (according to Swiss-Prot)
- ydfI (BSU_05420): control of ydfJ expression
   product: two-component response regulator
   modification: phosphorylation by ydfH on an Asp residue
   localization: cytoplasma (according to Swiss-Prot)
- yhcZ (BSU_09330): unknown
   product: two-component response regulator
   modification: phosphorylated on a Asp residue by yhcY
   localization: cytoplasm (according to Swiss-Prot)
- ykoG (BSU_13250): unknown
   product: two-component response regulator (OmpR family)
   effectors: phosphorylation likely affects DNA-binding activity
   modification: phosphorylated by ykoH on an Asp residue
   localization: cytoplasm (according to Swiss-Prot)
- yneI (BSU_17940): unknown
   product: two-component response regulator
- yrkP (BSU_26430): unknown
   product: two-component response regulator (OmpR family)
   effectors: phosphorylation likely affects DNA-binding activity
   modification: phosphorylated by yrkQ on an Asp residue
- yvfU (BSU_34060): unknown
   product: two-component response regulator
   modification: phosphorylated on Arg-116 and Arg-143 (phosphorylation serves as tag for degradation by clpC-clpP) [PMID 27749819]; phosphorylated by yvfT on an Asp residue [PMID 33324680]
   localization: cytoplasm (according to Swiss-Prot)
- yvrHb (BSU_33221): regulation cell surface maintenance
   product: two-component response regulator (OmpR family)
   reaction: transcription activator [PMID 16306698]
   effectors: phosphorylation likely affects DNA-binding activity
   modification: phosphorylation (Asp) by yvrG [PMID 16306698]
   localization: cytoplasm (according to Swiss-Prot)
- yxdJ (BSU_39660): resistance against toxic peptides
   product: two-component response regulator (OmpR family)
   modification: phosphorylated by yxdK on an Asp residue
- yxjL (BSU_38910): unknown
   product: two-component response regulator
   modification: phosphorylation by yxjM

The category is: Two-component system response regulators

Parent categories: Information processing > Regulation of gene expression > Transcription factors and their control
